Possible Homo sapiens genes, matched automatically to the figure's text: DDX5, CDK2, CDH1, DDX51, DDX46, PTEN, CTNNB1, MTOR

Caption: The Role of DEAD-Box Helicases in Esophageal Cancer: DDX5: DDX5 enhances the expression of CDK2 and Cyclin D1, promoting the G1/S phase transition in esophageal cancer cells. Additionally, DDX5 mediates increased expression of E-cadherin and decreased expression of Vimentin, facilitating the epithelial-mesenchymal transition (EMT) in esophageal cancer cells. Moreover, DDX5 promotes the expression of BIP, p-PERK, p-eIF2a, and P62, contributing to esophageal cancer progression through the induction of autophagy defects and endoplasmic reticulum stress. DDX5 also facilitates the expression of β-catenin and c-Myc, mediating cell proliferation and invasion in esophageal cancer via the Wnt/β-catenin signaling pathway. DDX46: Silencing DDX46 causes cell cycle arrest at the G1 phase and reduces the phosphorylation of Akt and IκBα, thereby inhibiting NF-κB activity and inducing apoptosis in esophageal cancer cells. DDX51: DDX51 promotes esophageal cancer progression by increasing the phosphorylation levels of PTEN, PI3K, AKT, and mTOR, thereby activating the PI3K/AKT signaling cascade
Paper: DEAD-box helicase family proteins: emerging targets in digestive system cancers and advances in targeted drug development. Xiaochao Ma, et al. J Transl Med. 2024;22(NA). PMC11662784, F2
Pathway figure: DEAD-Box Helicases in Esophageal Cancer: DDX5: DDX5 enhances the expression of CDK2 and Cyclin D1, promoting the G1/S phase transition in esophageal cancer cells
